Reaction: 5,6,7,8-tetrahydropteridine:NADP+ oxidoreductase
KEGG reaction R07355

[Equation]
Tetrahydropteridine + NADP+ <=> Dihydropteridine + NADPH + H+

[Compounds]
NADPH (C00005, C21H30N7O17P3)
NADP+ (C00006, C21H29N7O17P3)
H+ (C00080, H)
Dihydropteridine (C05649, C6H6N4)
Tetrahydropteridine (C05650, C6H8N4)

[Substrate-product pairs]
NADPH / NADP+ (RC00001)

[Enzymes]
1.6.99.8 Deleted entry (EC 1.5.1.34)

[Comment]
general reaction (see R01794)
NAD+ (see R07354 and R01793)
